# hypothetical protein (PA5184)

Organism: Pseudomonas aeruginosa PAO1
Location: Periplasmic
General function: chorismate metabolic process

## Gene Ontology
Process: chorismate metabolic process